A compound

Properties
* Formula: C16H15Cl2NO3
* Exact mass: 339.0429
* Mol weight: 340.20

Classification
* Pesticides > Pesticides > Herbicides > Anilide herbicides

The compound described above: Etobenzanid
KEGG compound C18500

Cross-references
* CAS: 79540-50-4
* PubChem: 124489174
* ChEBI: 81790
